Organism: Francisella tularensis subsp. mediasiatica (strain FSC147)

Member: Phospho-N-acetylmuramoyl-pentapeptide-transferase, gene mraY (FTM_1453), UniProt B2SDR9, EC 2.7.8.13
  UDP-N-acetyl-alpha-D-muramoyl-L-alanyl-gamma-D-glutamyl-meso-2,6-diaminopimeloyl-D-alanyl-D-alanine + di-trans,octa-cis-undecaprenyl phosphate = di-trans,octa-cis-undecaprenyl diphospho-N-acetyl-alpha-D-muramoyl-L-alanyl-D-glutamyl-meso-2,6-diaminopimeloyl-D-alanyl-D-alanine + UMP [RHEA:28386]
  Cofactors: Mg(2+)
  Location: Cell inner membrane; Multi-pass membrane protein
  Function: Catalyzes the initial step of the lipid cycle reactions in the biosynthesis of the cell wall peptidoglycan: transfers peptidoglycan precursor phospho-MurNAc-pentapeptide from UDP-MurNAc-pentapeptide onto the lipid carrier undecaprenyl phosphate, yielding undecaprenyl-pyrophosphoryl-MurNAc-pentapeptide, known as lipid I.
  Evidence for the pathway: by sequence model
Member: UDP-N-acetylmuramate--L-alanine ligase, gene murC (FTM_1610), UniProt B2SE51, EC 6.3.2.8
  UDP-N-acetyl-alpha-D-muramate + L-alanine + ATP = UDP-N-acetyl-alpha-D-muramoyl-L-alanine + ADP + phosphate + H(+) [RHEA:23372]
  Location: Cytoplasm
  Evidence for the pathway: by sequence model
Member: UDP-N-acetylmuramoylalanine--D-glutamate ligase, gene murD (FTM_1452), UniProt B2SDR8, EC 6.3.2.9
  UDP-N-acetyl-alpha-D-muramoyl-L-alanine + D-glutamate + ATP = UDP-N-acetyl-alpha-D-muramoyl-L-alanyl-D-glutamate + ADP + phosphate + H(+) [RHEA:16429]
  Location: Cytoplasm
  Function: Cell wall formation. Catalyzes the addition of glutamate to the nucleotide precursor UDP-N-acetylmuramoyl-L-alanine (UMA).
  Evidence for the pathway: by sequence model
Member: UDP-N-acetylglucosamine--N-acetylmuramyl-(pentapeptide) pyrophosphoryl-undecaprenol N-acetylglucosamine transferase, gene murG (FTM_1022), UniProt B2SGS8, EC 2.4.1.227
  di-trans,octa-cis-undecaprenyl diphospho-N-acetyl-alpha-D-muramoyl-L-alanyl-D-glutamyl-meso-2,6-diaminopimeloyl-D-alanyl-D-alanine + UDP-N-acetyl-alpha-D-glucosamine = di-trans,octa-cis-undecaprenyl diphospho-[N-acetyl-alpha-D-glucosaminyl-(1->4)]-N-acetyl-alpha-D-muramoyl-L-alanyl-D-glutamyl-meso-2,6-diaminopimeloyl-D-alanyl-D-alanine + UDP + H(+) [RHEA:31227]
  Location: Cell inner membrane; Peripheral membrane protein; Cytoplasmic side
  Evidence for the pathway: by sequence model

Pathway: peptidoglycan biosynthesis (cell wall biogenesis) in Francisella tularensis subsp. mediasiatica (strain FSC147).
